RHEA:85195: alpha-hexa-N-acetylchitohexaose + H2O = beta-penta-N-acetylchitopentaose + N-acetyl-alpha-D-glucosamine

Left side:
- alpha-hexa-N-acetylchitohexaose [β-D-GlcNAc-(1→4)-β-D-GlcNAc-(1→4)-β-D-GlcNAc-(1→4)-β-D-GlcNAc-(1→4)-β-D-GlcNAc-(1→4)-α-D-GlcNAc]: CHEBI:234260; formula C48H80N6O31, charge 0; SMILES CC(=O)N[C@@H]1[C@@H](O)[C@H](O[C@@H]2O[C@H](CO)[C@@H](O[C@@H]3O[C@H](CO)[C@@H](O[C@@H]4O[C@H](CO)[C@@H](O[C@@H]5O[C@H](CO)[C@@H](O[C@@H]6O[C@H](CO)[C@@H](O)[C@H](O)[C@H]6NC(C)=O)[C@H](O)[C@H]5NC(C)=O)[C@H](O)[C@H]4NC(C)=O)[C@H](O)[C@H]3NC(C)=O)[C@H](O)[C@H]2NC(C)=O)[C@@H](CO)O[C@@H]1O
- H2O [water]: CHEBI:15377; formula H2O, charge 0; SMILES O
Right side:
- beta-penta-N-acetylchitopentaose [β-D-GlcpNAc-(1→4)-β-D-GlcpNAc-(1→4)-β-D-GlcpNAc-(1→4)-β-D-GlcpNAc-(1→4)-β-D-GlcpNAc]: CHEBI:65124; formula C40H67N5O26, charge 0; SMILES CC(=O)N[C@@H]1[C@@H](O)[C@H](O[C@@H]2O[C@H](CO)[C@@H](O[C@@H]3O[C@H](CO)[C@@H](O[C@@H]4O[C@H](CO)[C@@H](O[C@@H]5O[C@H](CO)[C@@H](O)[C@H](O)[C@H]5NC(C)=O)[C@H](O)[C@H]4NC(C)=O)[C@H](O)[C@H]3NC(C)=O)[C@H](O)[C@H]2NC(C)=O)[C@@H](CO)O[C@H]1O
- N-acetyl-alpha-D-glucosamine [N-acetyl-α-D-glucosamine]: CHEBI:44278; formula C8H15NO6, charge 0; SMILES CC(=O)N[C@@H]1[C@@H](O)[C@H](O)[C@@H](CO)O[C@@H]1O
Reaction SMILES (left to right): CC(=O)N[C@@H]1[C@@H](O)[C@H](O[C@@H]2O[C@H](CO)[C@@H](O[C@@H]3O[C@H](CO)[C@@H](O[C@@H]4O[C@H](CO)[C@@H](O[C@@H]5O[C@H](CO)[C@@H](O[C@@H]6O[C@H](CO)[C@@H](O)[C@H](O)[C@H]6NC(C)=O)[C@H](O)[C@H]5NC(C)=O)[C@H](O)[C@H]4NC(C)=O)[C@H](O)[C@H]3NC(C)=O)[C@H](O)[C@H]2NC(C)=O)[C@@H](CO)O[C@@H]1O.[H]O[H]>>CC(=O)N[C@@H]1[C@@H](O)[C@H](O[C@@H]2O[C@H](CO)[C@@H](O[C@@H]3O[C@H](CO)[C@@H](O[C@@H]4O[C@H](CO)[C@@H](O[C@@H]5O[C@H](CO)[C@@H](O)[C@H](O)[C@H]5NC(C)=O)[C@H](O)[C@H]4NC(C)=O)[C@H](O)[C@H]3NC(C)=O)[C@H](O)[C@H]2NC(C)=O)[C@@H](CO)O[C@H]1O.CC(=O)N[C@@H]1[C@@H](O)[C@H](O)[C@@H](CO)O[C@@H]1O
Status: approved, chemically balanced.
Specific form of: [(1->4)-N-acetyl-beta-D-glucosaminyl](n)-N-acetyl-alpha-D-glucosamine + H2O = [(1->4)-N-acetyl-beta-D-glucosaminyl](n) + N-acetyl-alpha-D-glucosamine (RHEA:85003)

Enzymes curated in Swiss-Prot (4 proteins, 4 organisms):
- Homo sapiens (Human): CTBS, Di-N-acetylchitobiase (Q01459; physiological direction left-to-right; experimental; PMID:16794344)
- Mus musculus (Mouse): Ctbs, Di-N-acetylchitobiase (Q8R242; physiological direction left-to-right; experimental; PMID:32799730)
- Bos taurus (Bovine): CTBS, Di-N-acetylchitobiase (Q01458; physiological direction left-to-right; by similarity)
- Rattus norvegicus (Rat): Ctbs, Di-N-acetylchitobiase (Q01460; physiological direction left-to-right; by similarity)

Literature: PMID:32799730, PMID:16794344
